beta-D-glucosyl-(1<->1')-N-hexadecanoylsphinganine (cpd41319) in ModelSEED biochemistry

formula C40H79NO8, charge 0; SMILES CCCCCCCCCCCCCCCC(=O)N[C@@H](CO[C@@H]1O[C@H](CO)[C@@H](O)[C@H](O)[C@H]1O)[C@H](O)CCCCCCCCCCCCCCC; InChIKey BLGKYYVFGMKTEZ-UKDORTLVSA-N

Synonyms: C16DH GlcCer; GlcCer(d18:0/16:0); N-(hexadecanoyl)-1-beta-glucosyl-sphinganine; N-[(2S,3R)-1-(beta-D-glucopyranosyloxy)-3-hydroxyoctadecan-2-yl]hexadecanamide; beta-D-glucosyl-(1<->1')-N-palmitoylsphinganine

MetaCyc CPD-25369; ChEBI 84782

Consumed in:
- H2O + beta-D-glucosyl-(1<->1')-N-hexadecanoylsphinganine <=> beta-D-Glucose + C16 dihydroceramide (rxn56770)
- H2O + beta-D-glucosyl-(1<->1')-N-hexadecanoylsphinganine <=> Galactose + C16 dihydroceramide (rxn59786)